A KEGG ortholog group

[Pathways]
* MAPK signaling pathway (map04010)
* Ras signaling pathway (map04014)
* PI3K-Akt signaling pathway (map04151)
* Hematopoietic cell lineage (map04640)
* Pathways in cancer (map05200)

[Diseases]
* Primary immunodeficiency disease (H01725)

[Functional classification]
* KEGG Orthology (KO) > Brite Hierarchies > Protein families: signaling and cellular processes > Cytokines and neuropeptides
* Cytokines and neuropeptides > Cytokines > Growth factors (RTK binding)

This ortholog is fms-related tyrosine kinase 3 ligand.
KEGG ortholog K05454
Symbol: FLT3LG

[Genes in model organisms]
* Homo sapiens (human): FLT3LG
* Mus musculus (house mouse): Flt3l
* Rattus norvegicus (rat): Flt3lg

[References]
* Hannum C et al. Ligand for FLT3/FLK2 receptor tyrosine kinase regulates growth of haematopoietic stem cells and is encoded by variant RNAs. Nature 368:643-8 (1994) PMID:8145851
